SynGO synapse annotation of Adgrb3
GO-CAM causal activity model. Organism: Mus musculus.
Rationale: Absence of Bai3 reduces CF-EPSCs what can be rescued lentivirus injection of WT Bai3 (Fig. 4); and C1qrl1 interaction with Bai3 is essential for the maintenance of CF synapse in adults (Fig. 5) 28/5/2018 Pim - Authors show that: 1) C1ql1-Bai3 Triggers Pruning of Surplus CFs in Adult Mice 2) The C1ql1-Bai3 Interaction Is Required to Maintain CF Synapses And state: "These results indicate that C1ql1 has dual functions: strengthening existing CF synapses and inducing the elimination of inactive synapses". Experimental description: Here, we show that C1ql1, a member of the C1q family of proteins, is provided by climbing fibers (CFs) and serves as a crucial anterograde signal to determine and maintain the single-winner CF in the mouse cerebellum throughout development and adulthood. Abstract, p. 316

Annotated activities:
1. activity of Adgrb3 [confocal microscopy, immunodetection assay, knockout, over expression analysis, patch-clamp recording: PMID 25611509]
   part of: regulation of synapse maturation (occurs in cerebellar climbing fiber to Purkinje cell synapse) [PMID 25611509]

Gene products: Adgrb3